Data on one enzyme class from the literature (BRENDA)
Reaction: atropine + H2O = Tropine + tropate

Natural substrates and products:
- significant relationship between alkaloid accumulation in the leaves and atropine esterase activity in the roots of the regenerated plantlets; Duboisia myoporoides [Kitamura 1988]
- the inducible enzyme is synthesized during growth on atropine and to a lesser extent during growth on 3-hydroxy-2-phenylpropionic acid, i.e. tropic acid and tropine; Pseudomonas sp., Pseudomonas sp. AT3 [Long 1993]
- atropine + H2O -> tropine + tropate; Oryctolagus cuniculus [John 2012]

Substrates and products:
- the active center region in AtrE resembles that of serine proteases with regard to the so-called charge-relay system, the oxyanion hole and the nonpolar binding crevice, suggesting that esterolysis by the enzyme proceeds according to a mechanism similar to that of proteolysis by alpha-chymotrypsin or subtilisin A; Pseudomonas putida, Pseudomonas putida PMBL-1 [Van der Drift 1985a]
- the enzyme does not hydrolyze (R)-hyoscyamine; Oryctolagus cuniculus [John 2010]
- the size of the nonpolar binding pocket in the active center region of this esterase allows a deeper penetration of the aromatic portions of the labels than is possible for the specificity pocket of alpha-chymotrypsin or subtilisin; Pseudomonas putida [Van der Drift 1985b]
- (S)-hyoscyamine + H2O -> tropine + tropic acid; Oryctolagus cuniculus [John 2010]
- 4-nitrophenyl acetate + H2O -> 4-nitrophenol + acetate; Oryctolagus cuniculus [Moog 1974]
- atropine + H2O -> 3-hydroxy-2-phenylpropanoic acid + tropine; Oryctolagus cuniculus [Harrison 2006]
- atropine + H2O -> tropine + tropate; Oryctolagus cuniculus, Pseudomonas putida, Pseudomonas putida PMBL-1, Duboisia myoporoides, Pseudomonas sp., Pseudomonas sp. AT3, Atropa belladonna, Datura stramonium var. tatula, Duboisia leichhardtii, Hyoscyamus niger, Scopolia japonica [Moog 1974, Van der Drift 1987, Van der Drift 1985a, Van der Drift 1985b, Kitamura 1988, Long 1993, Stampfli 1995, Kitamura 1992]
- atropine + H2O -> tropine + tropate (atropine sulfate); Oryctolagus cuniculus [Van Zutphen 1972]
- butanilicain + H2O -> ? (i.e. 2-butylamino-N-(2-chloro-6-methylphenyl)acetamide); Oryctolagus cuniculus [Moog 1974]
- butyrylcholine + H2O -> ?; Oryctolagus cuniculus [Moog 1974]
- methylbutyrate + H2O -> methanol + butanoate; Oryctolagus cuniculus [Moog 1974]
- N(1,1-dimethyl-2-ureidoethyl)-2-hydroxy-3-(o-fluorobenzoyloxy)propylamine + H2O -> ? (i.e. flestolol); Oryctolagus cuniculus [Stampfli 1995]

Inhibitors (-):
- atropine (competitive inhibition of hydrolysis of butyrylcholine); Oryctolagus cuniculus [Moog 1974]
- paraoxon; Oryctolagus cuniculus [Moog 1974]
- phosphoric acid-bis-4-nitrophenyl ester; Oryctolagus cuniculus [Moog 1974]

KM:
- 0.012-0.017 mM for atropine (enzyme form Ef VII); Oryctolagus cuniculus [Moog 1974]
- 0.05 mM for atropine (enzyme form Ef IX); Oryctolagus cuniculus [Moog 1974]
- 1.9 mM for Butyrylcholine (enzyme form Ef VII); Oryctolagus cuniculus [Moog 1974]
- 16 mM for Butyrylcholine (enzyme form Ef IX); Oryctolagus cuniculus [Moog 1974]

kcat:
- 1930 s-1 for Butyrylcholine; Oryctolagus cuniculus [Moog 1974]
- 68 s-1 for atropine; Oryctolagus cuniculus [Moog 1974]

Specific activity:
- 0.706 µmol/min/mg; Oryctolagus cuniculus [Moog 1974]

Localisation:
- microsome; Oryctolagus cuniculus [Moog 1974]

Source tissue:
- blood; Oryctolagus cuniculus [Stampfli 1995]
- blood (plasma); Oryctolagus cuniculus [Harrison 2006]
- blood (serum); Oryctolagus cuniculus [Van Zutphen 1972]
- cornea; Oryctolagus cuniculus [Stampfli 1995]
- liver; Oryctolagus cuniculus [Moog 1974]
- root (at any stage of development. No activity in cultured roots); Atropa belladonna, Datura stramonium var. tatula, Duboisia leichhardtii, Hyoscyamus niger, Scopolia japonica [Kitamura 1992]
- root (significant relationship between alkaloid accumulation in the leaves and atropine esterase activity in the roots of the regenerated plantlets); Duboisia myoporoides [Kitamura 1988]
- serum; Oryctolagus cuniculus [John 2010, John 2012]

Subunits:
- monomer (1 * 61000, SDS-PAGE); Oryctolagus cuniculus [Moog 1974]

Molecular weight:
- 54000 Da (gel filtration); Oryctolagus cuniculus [Moog 1974]
- 57200 Da (low speed sedimentation); Pseudomonas putida [Van der Drift 1987]
- 57800 Da (equilibrium sedimentation); Pseudomonas putida [Van der Drift 1987]
- 61000 Da (1 * 61000, SDS-PAGE); Oryctolagus cuniculus [Moog 1974]

pH optimum:
- 7-7.5 (hydrolysis of methylbutyrate); Oryctolagus cuniculus [Moog 1974]
- 7-8.5 (hydrolysis of butyrylcholine); Oryctolagus cuniculus [Moog 1974]
- 8-8.5 (hydrolysis of atropine); Oryctolagus cuniculus [Moog 1974]

Purification:
- partial; Oryctolagus cuniculus [Moog 1974]

Enzyme: EC 3.1.1.10: tropinesterase.
Class: tropinesterase
KEGG pathways: Biosynthesis of secondary metabolites; Tropane, piperidine and pyridine alkaloid biosynthesis
Protein:
- Pseudomonas putida, Duboisia myoporoides, Atropa belladonna, Datura stramonium var. tatula, Duboisia leichhardtii, Hyoscyamus niger, Scopolia japonica, Oryctolagus cuniculus [Van der Drift 1987, Van der Drift 1985b, Kitamura 1988, Kitamura 1992, Harrison 2006, John 2010, John 2012]
- 5-6 molecular forms; Oryctolagus cuniculus [Moog 1974]
- AT3; Pseudomonas sp., Pseudomonas sp. AT3 [Long 1993]
- Alaska and Vienna white; Oryctolagus cuniculus [Van Zutphen 1972]
- PMBL-1; Pseudomonas putida, Pseudomonas putida PMBL-1 [Van der Drift 1985a]
- new Zealand white; Oryctolagus cuniculus [Stampfli 1995]
Names used:
- AtrE; Oryctolagus cuniculus [John 2010, John 2012]
- atropinesterase; Oryctolagus cuniculus [Harrison 2006, John 2010, John 2012]

References:
[Moog 1974] Moog, P.; Krisch, K. Versuche zur Reinigung und Charakterisierung der Atropinesterase aus Kaninchenlebermikrosomen (1974), Hoppe-Seyler's Z. Physiol. Chem., 355, 529-542.
[Van Zutphen 1972] Van Zutphen, L.F.M Qualitative and quantitative detection of atropinesterase and cocainesterase in two breeds of rabbits (1972), Enzymologia, 42, 201-218.
[Van der Drift 1987] Van der Drift, A.C.M.; Sluiter, W.; Berends, F. Hydrodynamic characterization of the size and shape of atropinesterase from Pseudomonas putida (1987), Biochim. Biophys. Acta, 912, 167-177.
[Van der Drift 1985a] Van der Drift, A.C.M; Beck, H.C.; Dekker, W.H.; Hulst, A.G.; Wils, E.R.J. 31P NMR and mass spectrometry of atropinesterase and some serine proteases phosphorylated with a transition-state analogue (1985), Biochemistry, 24, 6894-6903.
[Van der Drift 1985b] Van der Drift, A.C.M.; Moes, G.W.H.; van der Drift, E.; Rousseeuw, B.A.C. Comparison of the active sites of atropinesterase and some serine proteases by spin-labeling (1985), Biochemistry, 24, 5333-5342.
[Kitamura 1988] Kitamura, Y.; Miura, H.; Sugii, M. Change of atropine esterase activity in the regenerated plants of Duboisia myoporoides during development, and its relation to alkaloid accumulation (1988), J. Plant Physiol., 133, 316-319.
[Long 1993] Long, M.T.; Hopper, D.J.; Trudgill, P.W. Atropine metabolism by a Pseudomonas sp.: diauxic growth and oxidation of the products from esterase-mediated cleavage (1993), FEMS Microbiol. Lett., 106, 111-116.
[Stampfli 1995] Stampfli, H.F.; Quon, C.Y. Polymorphic metabolism of flestolol and other ester containing compounds by a carboxylesterase in new Zealand white rabbit blood and cornea (1995), Res. Commun. Mol. Pathol. Pharmacol., 88, 87-97.
[Kitamura 1992] Kitamura, Y.; Sato, M.; Miura, H. Differences of atropine esterase activity between intact roots and cultured roots of various tropane alkaloid-producing plants (1992), Phytochemistry, 31, 1191-1194.
[Harrison 2006] Harrison, P.K.; Tattersall, J.E.; Gosden, E. The presence of atropinesterase activity in animal plasma (2006), Naunyn Schmiedebergs Arch. Pharmacol., 373, 230-236.
[John 2010] John, H.; Eyer, F.; Zilker, T.; Thiermann, H. High-performance liquid-chromatographic tandem-mass spectrometric methods for atropinesterase-mediated enantioselective and chiral determination of R- and S-hyoscyamine in plasma (2010), Anal. Chim. Acta, 680, 32-40.
[John 2012] John, H.; Mikler, J.; Worek, F.; Thiermann, H. Application of an enantioselective LC-ESI MS/MS procedure to determine R- and S-hyoscyamine following intravenous atropine administration in swine (2012), Drug Test. Anal., 4, 194-198.